Relations of Homo sapiens ELL3 in Comparative Toxicogenomics Database, through Pathway Commons
This database curates links between chemicals and genes. Its gene-to-gene pairs are inferred by rule, often only because both genes are linked to the same chemical, so the cited papers may not show a direct effect.

ELL3 has its expression controlled by PPARA [PMID 19710929]; TGFB1 [PMID 30165855].
ELL3 is affected by 17beta-estradiol [PMID 30165855]; Arsenic [PMID 25304211]; N(alpha)-methyl-L-tryptophan [PMID 31054353]; aflatoxin B1 [PMID 19770486, 22100608]; all-trans-retinoic acid [PMID 33167477]; bis(2-chloroethyl) sulfide [PMID 25102026]; bisphenol A [PMID 31601247]; caffeine [PMID 35688186]; carbamazepine [PMID 25979313]; cisplatin [PMID 27392435]; crocidolite asbestos [PMID 17331233]; cyclosporin A [PMID 19770486, 25562108, 27989131]; cypermethrin [PMID 36063984]; dicrotophos [PMID 28302478]; entinostat [PMID 26272509]; fulvestrant [PMID 31601247]; hydralazine [PMID 17183730]; pirinixic acid [PMID 19710929]; valproic acid [PMID 17183730, 17963808, 25979313, 26272509, 29154799].